Organism: Oryza sativa subsp. japonica (Rice)

Member: Succinate-semialdehyde dehydrogenase, mitochondrial, gene ALDH5F1 (Os02g0173900), UniProt B9F3B6, EC 1.2.1.24
  succinate semialdehyde + NAD(+) + H2O = succinate + NADH + 2 H(+) [RHEA:13217]
  Regulation: Redox-regulated. Inhibited under oxidizing conditions (By similarity).
  Location: Mitochondrion matrix
  Function: Oxidizes specifically succinate semialdehyde. Involved in plant response to environmental stress by preventing the accumulation of reactive oxygen species (By similarity).

Pathway: 4-aminobutanoate degradation (amino-acid degradation) in Oryza sativa subsp. japonica (Rice).
